Perphenazine Drug Metabolism Action Pathway (SMP0143287, PW144955)

Organism: Homo sapiens
Category: Metabolite Pathway / Drug Action

Compounds and other labels in the diagram:
Perphenazine